Organism: Aspergillus sp. MF297-2
Core enzymes: NRPS, PT (DMATS), PT (DMATS)

Genes, in cluster order
- notA (ADM34134.1; 339 aa, -): short-chain dehydrogenase/reductase NotA
- notB (ADM34135.1; 454 aa, +): FAD-dependent monooxygenase NotB
- notC (ADM34136.1; 426 aa, +): DMATS-type prenyltransferase NotC
- notD (ADM34137.1; 620 aa, +): FAD-linked oxidoreductase NotD
- notE (ADM34138.1; 2240 aa, +): nonribosomal peptide synthetase NotE
- notF (ADM34139.1; 452 aa, -): DMATS-type prenyltransferase NotF
- notG (ADM34140.1; 543 aa, -): cytochrome P450 monooxygenase NotG
- notH (ADM34141.1; 501 aa, +): cytochrome P450 monooxygenase NotH
- notI (ADM34142.1; 433 aa, +): FAD-dependent monooxygenase NotI
- notJ (ADM34143.1; 370 aa, -): hypothetical protein NotJ

References: PMID 20722388, doi:10.1021/ja1049302

The cluster makes (-)-notoamide A (FunBGCs FBGC00358).